Curated chemical-gene interactions, Comparative Toxicogenomics Database
Organism: Homo sapiens

Interactions in context:
- the compound inhibits the reaction [Bortezomib results in increased secretion of CXCL8 protein] (PMID 24085292)
- the compound inhibits the reaction [Cadmium Chloride results in increased expression of CXCL8 mRNA] (PMID 28288823)
- the compound inhibits the reaction [Cadmium Chloride results in increased secretion of CXCL8 protein] (PMID 28288823)
- the compound inhibits the reaction [Smoke analog results in increased secretion of CXCL8 protein] (PMID 28108387)
- the compound inhibits the reaction [Tobacco Smoke Pollution analog results in increased secretion of CXCL8 protein] (PMID 22363678)
- the compound inhibits the reaction [Oxygen deficiency promotes the reaction [TNF protein results in increased expression of GPR68 mRNA]] (PMID 28174749)
- the compound inhibits the reaction [TNF protein promotes the reaction [Oxygen deficiency results in increased expression of GPR68 mRNA]] (PMID 28174749)
- the compound inhibits the reaction [TNF protein results in increased expression of GPR68 mRNA] (PMID 28174749)
- the compound inhibits the reaction [nickel chloride results in increased phosphorylation of IKBKB protein] (PMID 30016632)
- the compound inhibits the reaction [Cadmium Chloride results in increased expression of IL6 mRNA] (PMID 28288823)
- the compound inhibits the reaction [nickel chloride results in increased expression of and results in increased activity of MMP9 protein] (PMID 30016632)
- the compound affects the reaction [Bortezomib results in increased phosphorylation of NFKBIA protein] (PMID 24085292)
- the compound inhibits the reaction [Bortezomib results in increased degradation of NFKBIA protein] (PMID 24085292)
- the compound inhibits the reaction [nickel chloride results in increased phosphorylation of NFKBIA protein] (PMID 30016632)

Effects on cell and tissue processes:
- the compound inhibits the reaction [nickel chloride results in increased cell migration], in A549 Cells (PMID 30016632)

Compound: SC 514 (MeSH C477523)
